N-tetradecanoylsphinganine (Homo sapiens): relations recorded in HumanCyc
The pairs below are inferred automatically from reactions and complexes. Any citations are for those, not for the pair itself.

N-tetradecanoylsphinganine is produced from myristoyl-CoA(4-); sphinganine(1+).